Reaction: 2-oxospirilloxanthin + Reduced-ferredoxins + O2 = Oxidized-ferredoxins + 2,2'-dioxospirilloxanthin + H2O
Not balanced or not checked.
Compounds:
- 2-oxospirilloxanthin (MNXM5487; chebi:64792), C42H58O3, charge 0, SMILES COC(C)(C)C/C=C/C(C)=C/C=C/C(C)=C/C=C/C(C)=C/C=C/C=C(C)/C=C/C=C(C)/C=C/C=C(C)/C=C/C(=O)C(C)(C)OC
- Reduced-ferredoxins (MNXM681091; seedM:cpd28082), Fe2S2*8, charge 5, SMILES [*][*][Fe+2]1([*][*])S[Fe+3]([*][*])([*][*])S1
- O2 (MNXM735438; chebi:15379), O2, charge 0, SMILES O=O
- Oxidized-ferredoxins (MNXM588581; seedM:cpd27757), Fe2S2*8, charge 6, SMILES [*][*][Fe+3]1([*][*])S[Fe+3]([*][*])([*][*])S1
- 2,2'-dioxospirilloxanthin (MNXM8037; chebi:64793), C42H56O4, charge 0, SMILES COC(C)(C)C(=O)/C=C/C(C)=C/C=C/C(C)=C/C=C/C(C)=C/C=C/C=C(C)/C=C/C=C(C)/C=C/C=C(C)/C=C/C(=O)C(C)(C)OC
- H2O (WATER; mnx:WATER), H2O, charge 0, SMILES [H]O[H]

The same reaction in each source database:
- ModelSEED: O2 + 2-Ketospirilloxanthin + Reduced-ferredoxins = H2O + 2,2'-Diketospirilloxanthin + Oxidized-ferredoxins

Names: 2-oxo-spirilloxanthin monooxygenase; RXN-11653.c
EC numbers: 1.14.15.-
Source identifiers: ModelSEED rxn22021
MetaNetX MNXR176115
